MNXR146513: DTDP-4-amino-4,6-dideoxy-D-glucose transaminase

Reaction: DTDP-4-amino-4,6-dideoxy-D-galactose (MNXM1107704) + 2-oxoglutarate (MNXM1368744) = dTDP-4-dehydro-6-deoxy-alpha-D-glucose (MNXM1363974) + L-glutamate (MNXM741173)
Mass and charge balanced.
Compounds:
- DTDP-4-amino-4,6-dideoxy-D-galactose (MNXM1107704; biggM:dtdp4addg), C16H26N3O14P2, charge -1, SMILES CC1=CN(C2CC(O)C(COP(=O)([O-])OP(=O)([O-])OC3OC(C)C([NH3+])C(O)C3O)O2)C(=O)NC1=O
- 2-oxoglutarate (MNXM1368744; chebi:16810), C5H4O5, charge -2, SMILES O=C([O-])CCC(=O)C(=O)[O-]
- dTDP-4-dehydro-6-deoxy-alpha-D-glucose (MNXM1363974; chebi:57649), C16H22N2O15P2, charge -2, SMILES CC1=CN([C@H]2C[C@H](O)[C@@H](COP(=O)([O-])OP(=O)([O-])O[C@H]3O[C@H](C)C(=O)[C@H](O)[C@H]3O)O2)C(=O)NC1=O
- L-glutamate (MNXM741173; chebi:29985), C5H8NO4, charge -1, SMILES [NH3+][C@@H](CCC(=O)[O-])C(=O)[O-]
EC numbers: 2.6.1.59 (dTDP-4-amino-4,6-dideoxygalactose transaminase)

The same reaction in each source database:
- BiGG TDPAGTA (DTDP-4-amino-4,6-dideoxy-D-glucose transaminase): 2-Oxoglutarate + DTDP-4-amino-4,6-dideoxy-D-galactose = DTDP-4-dehydro-6-deoxy-D-glucose + L-Glutamate
- VMH TDPAGTA: L-glutamate + dTDP-4-dehydro-6-deoxy-alpha-D-glucose(2-) => 2-Oxoglutarate + dTDP-4-amino-4,6-dideoxy-D-galactose
